MNXR158804: Steryl-Ester Acylhydrolase

Reaction: Cholesterol-Ester-11,14,17-Eico (MNXM1092239) + H2O (WATER) = (11Z,14Z,17Z)-eicosatrienoate (MNXM1108488) + cholesterol (MNXM726122)
Not balanced or not checked.

The same reaction in each source database:
- BiGG HMR_3728 (Steryl-Ester Acylhydrolase): H+ + Chsterol c + 11Z,14Z,17Z-Eicosatrienoic Acid = H2O H2O + Cholesterol-Ester-11,14,17-Eico
